Curated chemical-gene interactions, Comparative Toxicogenomics Database (part 57 of 72)
Organism: Homo sapiens

- [[Gasoline co-treated with isobutyl alcohol] results in increased abundance of [the compound co-treated with Polycyclic Aromatic Hydrocarbons]] which results in decreased expression of TCEA2 mRNA (PMID 29432896)
- [Air Pollutants results in increased abundance of the compound] which results in decreased expression of TCEAL1 mRNA (PMID 37586242)
- [Air Pollutants results in increased abundance of the compound] which results in decreased expression of TCEAL3 mRNA (PMID 37586242)
- [[Gasoline co-treated with isobutyl alcohol] results in increased abundance of [the compound co-treated with Polycyclic Aromatic Hydrocarbons]] which results in decreased expression of TCEAL3 mRNA (PMID 29432896)
- [Air Pollutants results in increased abundance of the compound] which results in decreased expression of TCEAL4 mRNA (PMID 37586242)
- [Air Pollutants results in increased abundance of the compound] which results in decreased expression of TCEAL7 mRNA (PMID 37586242)
- [Air Pollutants results in increased abundance of the compound] which results in increased expression of TCEAL7 mRNA (PMID 38156290)
- [Air Pollutants results in increased abundance of the compound] which results in decreased expression of TCEAL8 mRNA (PMID 37586242)
- [Air Pollutants results in increased abundance of the compound] which results in decreased expression of TCEAL9 mRNA (PMID 37586242)
- [[Gasoline co-treated with isobutyl alcohol] results in increased abundance of [the compound co-treated with Polycyclic Aromatic Hydrocarbons]] which results in decreased expression of TCEAL9 mRNA (PMID 29432896)
- [[Gasoline co-treated with isobutyl alcohol] results in increased abundance of [the compound co-treated with Polycyclic Aromatic Hydrocarbons]] which results in increased expression of TCERG1 mRNA (PMID 29432896)
- [Air Pollutants results in increased abundance of the compound] which results in decreased expression of TCF12 mRNA (PMID 37586242)
- [Air Pollutants results in increased abundance of the compound] which results in decreased expression of TCF15 mRNA (PMID 38200189)
- [Air Pollutants results in increased abundance of the compound] which results in increased expression of TCF15 mRNA (PMID 37586242)
- [Air Pollutants results in increased abundance of the compound] which results in decreased expression of TCF4 mRNA (PMID 38156290)
- [Air Pollutants results in increased abundance of the compound analog] which results in decreased expression of TCF7L1 mRNA (PMID 38156290)
- [Air Pollutants results in increased abundance of the compound] which results in decreased expression of TCF7L1 mRNA (PMID 38156290)
- [Vehicle Emissions results in increased abundance of the compound] which results in decreased expression of TCF7L2 mRNA (PMID 36877189)
- [Air Pollutants results in increased abundance of the compound] which results in decreased expression of TCFL5 mRNA (PMID 37586242)
- [Air Pollutants results in increased abundance of the compound] which results in decreased expression of TCIRG1 mRNA (PMID 38156290)
- [[Gasoline co-treated with Ethanol] results in increased abundance of [the compound co-treated with Polycyclic Aromatic Hydrocarbons]] which results in increased expression of TCIRG1 mRNA (PMID 29432896)
- [Vehicle Emissions results in increased abundance of the compound] which results in decreased expression of TCIRG1 mRNA (PMID 36877189)
- [Air Pollutants results in increased abundance of the compound] which results in decreased expression of TCL1B mRNA (PMID 38200189)
- oxidized-L-alpha-1-palmitoyl-2-arachidonoyl-sn-glycero-3-phosphorylcholine promotes the reaction [the compound affects the expression of TCP1 mRNA] (PMID 17655762)
- the compound promotes the reaction [oxidized-L-alpha-1-palmitoyl-2-arachidonoyl-sn-glycero-3-phosphorylcholine affects the expression of TCP1 mRNA] (PMID 17655762)
- [Air Pollutants results in increased abundance of the compound] which results in increased expression of TCP11L2 mRNA (PMID 37586242)
- [Air Pollutants results in increased abundance of the compound] which results in decreased expression of TCTA mRNA (PMID 38156290)
- [Air Pollutants results in increased abundance of the compound] which results in increased expression of TCTN2 mRNA (PMID 37586242)
- [Air Pollutants results in increased abundance of the compound] which results in decreased expression of TCTN3 mRNA (PMID 37586242)
- [Gasoline results in increased abundance of [the compound co-treated with Polycyclic Aromatic Hydrocarbons]] which results in increased expression of TDP1 mRNA (PMID 29432896)
- [Air Pollutants results in increased abundance of the compound] which results in decreased expression of TDP2 mRNA (PMID 37586242)
- [Air Pollutants results in increased abundance of the compound] which results in increased expression of TDRKH-AS1 mRNA (PMID 38156290)
- 2-methyl-2H-pyrazole-3-carboxylic acid (2-methyl-4-o-tolylazophenyl)amide inhibits the reaction [the compound results in decreased expression of TDRP mRNA] (PMID 28655636)
- [Air Pollutants results in increased abundance of the compound] which results in decreased expression of TEAD2 mRNA (PMID 38156290)
- [Air Pollutants results in increased abundance of the compound] which results in increased expression of TEAD2 mRNA (PMID 37586242)
- [[Gasoline co-treated with Ethanol] results in increased abundance of [the compound co-treated with Polycyclic Aromatic Hydrocarbons]] which results in decreased expression of TEAD2 mRNA (PMID 29432896)
- [Vehicle Emissions results in increased abundance of the compound] which results in increased expression of TEAD2 mRNA (PMID 36877189)
- 2-methyl-2H-pyrazole-3-carboxylic acid (2-methyl-4-o-tolylazophenyl)amide inhibits the reaction [the compound results in decreased expression of TEAD4 mRNA] (PMID 28655636)
- [Air Pollutants results in increased abundance of the compound] which results in decreased expression of TEAD4 mRNA (PMID 38156290)
- [Air Pollutants results in increased abundance of the compound analog] which results in decreased expression of TECR mRNA (PMID 38156290)
- [Air Pollutants results in increased abundance of the compound] which results in decreased expression of TECR mRNA (PMID 38156290)
- [Air Pollutants results in increased abundance of the compound] which results in decreased expression of TEK mRNA (PMID 37586242)
- [Air Pollutants results in increased abundance of the compound] which results in decreased expression of TENM2 mRNA (PMID 26382838)
- [Air Pollutants results in increased abundance of the compound] which results in decreased expression of TENT4B mRNA (PMID 37586242)
- [Air Pollutants results in increased abundance of the compound] which affects the methylation of and affects the expression of TENT5A mRNA (PMID 33212358)
- [Air Pollutants results in increased abundance of the compound analog] which results in decreased expression of TENT5B mRNA (PMID 38156290)
- [Air Pollutants results in increased abundance of the compound] which results in decreased expression of TENT5B mRNA (PMID 38156290)
- [Air Pollutants results in increased abundance of the compound] which results in increased expression of TENT5C mRNA (PMID 38200189)
- [[Gasoline co-treated with 1-Butanol] results in increased abundance of [the compound co-treated with Polycyclic Aromatic Hydrocarbons]] which results in increased expression of TERC mRNA (PMID 29432896)
- [Air Pollutants results in increased abundance of the compound analog] which results in decreased expression of TESK2 mRNA (PMID 38156290)
- [Air Pollutants results in increased abundance of the compound] which results in decreased expression of TESK2 mRNA (PMID 38156290)
- Acetylcysteine inhibits the reaction [the compound results in increased expression of TET1 mRNA] (PMID 28153600)
- Acetylcysteine inhibits the reaction [[Vehicle Emissions results in increased abundance of the compound] which results in increased expression of TET1 protein] (PMID 31551408)
- [Air Pollutants results in increased abundance of the compound analog] which results in decreased expression of TET1 mRNA (PMID 38156290)
- [Air Pollutants results in increased abundance of the compound] which results in decreased expression of TET1 mRNA (PMID 38156290)
- Glutathione inhibits the reaction [the compound results in increased expression of TET1 mRNA] (PMID 28153600)
- [Vehicle Emissions results in increased abundance of the compound] which affects the expression of TET1 mRNA (PMID 29692198)
- [Vehicle Emissions results in increased abundance of the compound] which results in increased expression of TET1 protein (PMID 31551408)
- [Air Pollutants results in increased abundance of the compound] which results in increased expression of TEX13A mRNA (PMID 37586242)
- [Air Pollutants results in increased abundance of the compound] which results in decreased expression of TEX15 mRNA (PMID 38156290)
- [Vehicle Emissions results in increased abundance of the compound] which affects the expression of TEX264 mRNA (PMID 36877189)
- [Air Pollutants results in increased abundance of the compound] which results in decreased expression of TEX53 mRNA (PMID 38200189)
- [Air Pollutants results in increased abundance of the compound] which results in increased expression of TFAP2A mRNA (PMID 37586242)
- [[Gasoline co-treated with 1-Butanol] results in increased abundance of [the compound co-treated with Polycyclic Aromatic Hydrocarbons]] which results in increased expression of TFAP2A mRNA (PMID 29432896)
- [Air Pollutants results in increased abundance of the compound] which results in increased expression of TFAP2C mRNA (PMID 37586242)
- [Air Pollutants results in increased abundance of the compound] which results in increased expression of TFAP2D mRNA (PMID 37586242)
- [[Gasoline co-treated with 1-Butanol] results in increased abundance of [the compound co-treated with Polycyclic Aromatic Hydrocarbons]] which results in decreased expression of TFB1M mRNA (PMID 29432896)
- [[Gasoline co-treated with Ethanol] results in increased abundance of [the compound co-treated with Polycyclic Aromatic Hydrocarbons]] which results in decreased expression of TFB1M mRNA (PMID 29432896)
- [[Gasoline co-treated with isobutyl alcohol] results in increased abundance of [the compound co-treated with Polycyclic Aromatic Hydrocarbons]] which results in decreased expression of TFB1M mRNA (PMID 29432896)
- [Air Pollutants results in increased abundance of the compound] which results in decreased expression of TFDP1 mRNA (PMID 38156290)
- [Air Pollutants results in increased abundance of the compound analog] which results in decreased expression of TFEB mRNA (PMID 38156290)
- [[Vehicle Emissions results in increased abundance of the compound] which co-treated with Allergens] results in decreased expression of TFF1 mRNA (PMID 38851342)
- [Vehicle Emissions results in increased abundance of the compound] which results in decreased expression of TFG mRNA (PMID 36877189)
- [Air Pollutants results in increased abundance of the compound] which results in decreased expression of TFIP11-DT mRNA (PMID 38156290)
- [Air Pollutants results in increased abundance of the compound] which results in decreased expression of TFPI mRNA (PMID 38156290)
- [[Gasoline co-treated with 1-Butanol] results in increased abundance of [the compound co-treated with Polycyclic Aromatic Hydrocarbons]] which results in decreased expression of TFPI mRNA (PMID 29432896)
- [[Gasoline co-treated with Ethanol] results in increased abundance of [the compound co-treated with Polycyclic Aromatic Hydrocarbons]] which results in decreased expression of TFPI mRNA (PMID 29432896)
- [[Gasoline co-treated with isobutyl alcohol] results in increased abundance of [the compound co-treated with Polycyclic Aromatic Hydrocarbons]] which results in decreased expression of TFPI mRNA (PMID 29432896)
- [Gasoline results in increased abundance of [the compound co-treated with Polycyclic Aromatic Hydrocarbons]] which results in decreased expression of TFPI mRNA (PMID 29432896)
- [Vehicle Emissions results in increased abundance of the compound] which results in increased expression of TFPI mRNA (PMID 36877189)
- [Air Pollutants results in increased abundance of the compound] which results in increased expression of TFRC protein (PMID 35608139)
- [Air Pollutants results in increased abundance of the compound] which results in decreased expression of TGDS mRNA (PMID 37586242)
- [Air Pollutants results in increased abundance of the compound] which results in increased expression of TGDS mRNA (PMID 38156290)
- [Air Pollutants results in increased abundance of the compound analog] which results in increased expression of TGFA mRNA (PMID 38156290)
- [Air Pollutants results in increased abundance of the compound] which results in increased expression of TGFA mRNA (PMID 36442402, 38156290)
- [Air Pollutants results in increased abundance of the compound] which results in increased methylation of TGFA gene (PMID 36442402)
- [[Gasoline co-treated with 1-Butanol] results in increased abundance of [the compound co-treated with Polycyclic Aromatic Hydrocarbons]] which results in increased expression of TGFA mRNA (PMID 29432896)
- [[Gasoline co-treated with Ethanol] results in increased abundance of [the compound co-treated with Polycyclic Aromatic Hydrocarbons]] which results in increased expression of TGFA mRNA (PMID 29432896)
- [[Gasoline co-treated with isobutyl alcohol] results in increased abundance of [the compound co-treated with Polycyclic Aromatic Hydrocarbons]] which results in increased expression of TGFA mRNA (PMID 29432896)
- [Gasoline results in increased abundance of [the compound co-treated with Polycyclic Aromatic Hydrocarbons]] which results in increased expression of TGFA mRNA (PMID 29432896)
- N-(2(R)-2-(hydroxamidocarbonylmethyl)-4-methylpentanoyl)-L-tryptophan methylamide inhibits the reaction [the compound results in increased secretion of TGFA protein] (PMID 24555532)
- RTKI cpd inhibits the reaction [the compound results in increased secretion of TGFA protein] (PMID 24555532)
- TGFA protein affects the reaction [the compound results in increased secretion of TGFA protein] (PMID 24555532)
- [Air Pollutants results in increased abundance of the compound] which results in decreased expression of TGFB1 mRNA (PMID 38200189)
- [Air Pollutants results in increased abundance of the compound] which results in increased expression of TGFB1 protein (PMID 35795853)
- [asarum oil results in increased abundance of Oils, Volatile] inhibits the reaction [the compound results in increased expression of TGFB1 mRNA] (PMID 35335934)
- chelex inhibits the reaction [the compound results in increased secretion of TGFB1 protein] (PMID 39189708)
- Deferoxamine inhibits the reaction [the compound results in increased secretion of TGFB1 protein] (PMID 39189708)
- Dexamethasone inhibits the reaction [the compound results in increased expression of TGFB1 mRNA] (PMID 35335934)
- [the compound co-treated with Lipopolysaccharides] results in decreased expression of TGFB1 protein (PMID 11737050)
- salvianolic acid B inhibits the reaction [[Air Pollutants results in increased abundance of the compound] which results in increased expression of TGFB1 protein] (PMID 35795853)
- ST2825 inhibits the reaction [[Air Pollutants results in increased abundance of the compound] which results in increased expression of TGFB1 protein] (PMID 35795853)
- [Air Pollutants results in increased abundance of the compound] which results in decreased expression of TGFB1I1 mRNA (PMID 37586242)
- [Air Pollutants results in increased abundance of the compound analog] which results in decreased expression of TGFB2 mRNA (PMID 38156290)
- [Air Pollutants results in increased abundance of the compound] which results in decreased expression of TGFB2 mRNA (PMID 38156290)
- [Vehicle Emissions results in increased abundance of the compound] which results in decreased expression of TGFB2 mRNA (PMID 38156290)
- [Air Pollutants results in increased abundance of the compound] which results in decreased expression of TGFB3 mRNA (PMID 38156290)
- [Air Pollutants results in increased abundance of the compound] which results in decreased methylation of TGFB3 gene (PMID 36442402)
- [Air Pollutants results in increased abundance of the compound] which results in increased expression of TGFB3 mRNA (PMID 36442402)
- [Air Pollutants results in increased abundance of the compound] which results in decreased expression of TGFBI mRNA (PMID 37586242, 38156290)
- [Air Pollutants results in increased abundance of the compound analog] which results in decreased expression of TGFBR2 mRNA (PMID 38156290)
- [Air Pollutants results in increased abundance of the compound] which results in decreased expression of TGFBR2 mRNA (PMID 38156290)
- [[Gasoline co-treated with 1-Butanol] results in increased abundance of [the compound co-treated with Polycyclic Aromatic Hydrocarbons]] which results in decreased expression of TGFBR2 mRNA (PMID 29432896)
- [[Gasoline co-treated with Ethanol] results in increased abundance of [the compound co-treated with Polycyclic Aromatic Hydrocarbons]] which results in decreased expression of TGFBR2 mRNA (PMID 29432896)
- [[Gasoline co-treated with isobutyl alcohol] results in increased abundance of [the compound co-treated with Polycyclic Aromatic Hydrocarbons]] which results in decreased expression of TGFBR2 mRNA (PMID 29432896)
- [Gasoline results in increased abundance of [the compound co-treated with Polycyclic Aromatic Hydrocarbons]] which results in decreased expression of TGFBR2 mRNA (PMID 29432896)
- [Air Pollutants results in increased abundance of the compound analog] which results in decreased expression of TGFBR3 mRNA (PMID 38156290)
- [Air Pollutants results in increased abundance of the compound] which results in decreased expression of TGFBR3 mRNA (PMID 37586242, 38156290)
- [[Gasoline co-treated with 1-Butanol] results in increased abundance of [the compound co-treated with Polycyclic Aromatic Hydrocarbons]] which results in decreased expression of TGFBR3 mRNA (PMID 29432896)
- [[Gasoline co-treated with Ethanol] results in increased abundance of [the compound co-treated with Polycyclic Aromatic Hydrocarbons]] which results in decreased expression of TGFBR3 mRNA (PMID 29432896)
- [Gasoline results in increased abundance of [the compound co-treated with Polycyclic Aromatic Hydrocarbons]] which results in decreased expression of TGFBR3 mRNA (PMID 29432896)
- [Air Pollutants results in increased abundance of the compound analog] which results in decreased expression of TGM1 mRNA (PMID 38156290)
- [Air Pollutants results in increased abundance of the compound] which results in decreased expression of TGM1 mRNA (PMID 38156290)
- [Vehicle Emissions results in increased abundance of the compound] which results in decreased expression of TGM1 mRNA (PMID 36877189)
- [Air Pollutants results in increased abundance of the compound analog] which results in decreased expression of TGM2 mRNA (PMID 38156290)
- [Air Pollutants results in increased abundance of the compound] which results in decreased expression of TGM2 mRNA (PMID 38156290)
- [Air Pollutants results in increased abundance of the compound] which results in increased expression of TGM2 mRNA (PMID 37586242)
- [[Gasoline co-treated with 1-Butanol] results in increased abundance of [the compound co-treated with Polycyclic Aromatic Hydrocarbons]] which results in decreased expression of TGM2 mRNA (PMID 29432896)
- [[Gasoline co-treated with Ethanol] results in increased abundance of [the compound co-treated with Polycyclic Aromatic Hydrocarbons]] which results in decreased expression of TGM2 mRNA (PMID 29432896)
- [[Gasoline co-treated with isobutyl alcohol] results in increased abundance of [the compound co-treated with Polycyclic Aromatic Hydrocarbons]] which results in decreased expression of TGM2 mRNA (PMID 29432896)
- [Gasoline results in increased abundance of [the compound co-treated with Polycyclic Aromatic Hydrocarbons]] which results in decreased expression of TGM2 mRNA (PMID 29432896)
- [Air Pollutants results in increased abundance of the compound] which results in decreased expression of THAP1 mRNA (PMID 37586242)
- [Air Pollutants results in increased abundance of the compound analog] which results in increased expression of THAP10 mRNA (PMID 38156290)
- [Air Pollutants results in increased abundance of the compound] which results in decreased expression of THAP10 mRNA (PMID 37586242)
- [Air Pollutants results in increased abundance of the compound] which results in increased expression of THAP10 mRNA (PMID 38156290)
- [[Gasoline co-treated with Ethanol] results in increased abundance of [the compound co-treated with Polycyclic Aromatic Hydrocarbons]] which results in decreased expression of THAP11 mRNA (PMID 29432896)
- [Air Pollutants results in increased abundance of the compound] which results in decreased expression of THAP12 mRNA (PMID 37586242)
- [[Gasoline co-treated with Ethanol] results in increased abundance of [the compound co-treated with Polycyclic Aromatic Hydrocarbons]] which results in decreased expression of THAP12 mRNA (PMID 29432896)
- [Air Pollutants results in increased abundance of the compound] which results in increased expression of THAP6 mRNA (PMID 38156290)
- 2-methyl-2H-pyrazole-3-carboxylic acid (2-methyl-4-o-tolylazophenyl)amide inhibits the reaction [the compound results in decreased expression of THAP7 mRNA] (PMID 28655636)
- [Air Pollutants results in increased abundance of the compound] which results in decreased expression of THAP8 mRNA (PMID 38156290)
- 2-methyl-2H-pyrazole-3-carboxylic acid (2-methyl-4-o-tolylazophenyl)amide inhibits the reaction [the compound results in decreased expression of THAP9-AS1 mRNA] (PMID 28655636)
- [Air Pollutants results in increased abundance of the compound] which results in increased expression of THAP9-AS1 mRNA (PMID 38156290)
- [Air Pollutants results in increased abundance of the compound] which results in increased expression of THBD mRNA (PMID 32487172, 38156290)
- [[Gasoline co-treated with 1-Butanol] results in increased abundance of [the compound co-treated with Polycyclic Aromatic Hydrocarbons]] which results in increased expression of THBD mRNA (PMID 29432896)
- [[Gasoline co-treated with isobutyl alcohol] results in increased abundance of [the compound co-treated with Polycyclic Aromatic Hydrocarbons]] which results in increased expression of THBD mRNA (PMID 29432896)
- [Gasoline results in increased abundance of [the compound co-treated with Polycyclic Aromatic Hydrocarbons]] which results in increased expression of THBD mRNA (PMID 29432896)
- [Air Pollutants results in increased abundance of the compound analog] which results in decreased expression of THBS1 mRNA (PMID 38156290)
- [Air Pollutants results in increased abundance of the compound] which results in decreased expression of THBS1 mRNA (PMID 38156290)
- [Air Pollutants results in increased abundance of the compound analog] which results in increased expression of THBS2 mRNA (PMID 38156290)
- [Air Pollutants results in increased abundance of the compound analog] which results in increased expression of THNSL1 mRNA (PMID 38156290)
- [Air Pollutants results in increased abundance of the compound] which results in increased expression of THNSL2 mRNA (PMID 38156290)
- [Vehicle Emissions results in increased abundance of the compound] which affects the expression of THOC6 mRNA (PMID 36877189)
- [Air Pollutants results in increased abundance of the compound] which results in decreased expression of THOC7 mRNA (PMID 37586242)
- [Air Pollutants results in increased abundance of the compound] which results in increased expression of THOC7 mRNA (PMID 35653832)
- [[Gasoline co-treated with Ethanol] results in increased abundance of [the compound co-treated with Polycyclic Aromatic Hydrocarbons]] which results in decreased expression of THOC7 mRNA (PMID 29432896)
- [[Gasoline co-treated with Ethanol] results in increased abundance of [the compound co-treated with Polycyclic Aromatic Hydrocarbons]] which results in increased expression of THOP1 mRNA (PMID 29432896)
- [Air Pollutants results in increased abundance of the compound] which results in decreased expression of THRA mRNA (PMID 38156290)
- [Vehicle Emissions results in increased abundance of the compound] which results in increased expression of THRA mRNA (PMID 36877189)
- [Air Pollutants results in increased abundance of the compound] which results in decreased expression of THRB mRNA (PMID 38156290)
- [Air Pollutants results in increased abundance of the compound] which results in decreased expression of THUMPD1 mRNA (PMID 37586242)
- [Air Pollutants results in increased abundance of the compound] which results in decreased expression of THY1 mRNA (PMID 38156290)
- [[Gasoline co-treated with Ethanol] results in increased abundance of [the compound co-treated with Polycyclic Aromatic Hydrocarbons]] which results in decreased expression of TIA1 mRNA (PMID 29432896)
- [Vehicle Emissions results in increased abundance of the compound] which results in decreased expression of TIAL1 mRNA (PMID 36877189)
- [Air Pollutants results in increased abundance of the compound] which results in decreased expression of TIAM2 mRNA (PMID 37586242)
- [Air Pollutants results in increased abundance of the compound] which results in decreased expression of TIGAR mRNA (PMID 37586242)
- [Vehicle Emissions results in increased abundance of the compound] which results in decreased expression of TIGAR mRNA (PMID 36877189)
- [Air Pollutants results in increased abundance of the compound] which results in increased expression of TIGD1 mRNA (PMID 35653832)
- [Air Pollutants results in increased abundance of the compound] which results in decreased expression of TIGD2 mRNA (PMID 37586242)
- [Air Pollutants results in increased abundance of the compound] which results in increased expression of TIGD5 mRNA (PMID 37586242)
- [Air Pollutants results in increased abundance of the compound] which results in decreased expression of TIMELESS mRNA (PMID 37586242)
- [Air Pollutants results in increased abundance of the compound] which results in decreased expression of TIMM10 mRNA (PMID 37586242)
- [Air Pollutants results in increased abundance of the compound] which results in decreased expression of TIMM17A mRNA (PMID 37586242)
- [Air Pollutants results in increased abundance of the compound] which results in decreased expression of TIMM21 mRNA (PMID 37586242)
- [[Gasoline co-treated with 1-Butanol] results in increased abundance of [the compound co-treated with Polycyclic Aromatic Hydrocarbons]] which results in decreased expression of TIMM22 mRNA (PMID 29432896)
- [[Gasoline co-treated with isobutyl alcohol] results in increased abundance of [the compound co-treated with Polycyclic Aromatic Hydrocarbons]] which results in decreased expression of TIMM22 mRNA (PMID 29432896)
- [Air Pollutants results in increased abundance of the compound] which results in decreased expression of TIMM23 mRNA (PMID 37586242)
- [[Gasoline co-treated with isobutyl alcohol] results in increased abundance of [the compound co-treated with Polycyclic Aromatic Hydrocarbons]] which results in decreased expression of TIMM23 mRNA (PMID 29432896)
- [Air Pollutants results in increased abundance of the compound] which results in decreased expression of TIMM29 mRNA (PMID 37586242)
- [[Gasoline co-treated with 1-Butanol] results in increased abundance of [the compound co-treated with Polycyclic Aromatic Hydrocarbons]] which results in increased expression of TIMM44 mRNA (PMID 29432896)
- [[Gasoline co-treated with Ethanol] results in increased abundance of [the compound co-treated with Polycyclic Aromatic Hydrocarbons]] which results in increased expression of TIMM44 mRNA (PMID 29432896)
- [Gasoline results in increased abundance of [the compound co-treated with Polycyclic Aromatic Hydrocarbons]] which results in increased expression of TIMM44 mRNA (PMID 29432896)
- [Air Pollutants results in increased abundance of the compound] which results in decreased expression of TIMM9 mRNA (PMID 37586242)
- [Air Pollutants results in increased abundance of the compound] which results in increased expression of TIMM9 mRNA (PMID 38156290)
- [Vehicle Emissions results in increased abundance of the compound] which results in increased expression of TIMM9 mRNA (PMID 36877189)
- [Air Pollutants results in increased abundance of the compound] which results in decreased expression of TIMMDC1 mRNA (PMID 37586242)
- [Air Pollutants results in increased abundance of the compound] which results in decreased expression of TIMP1 mRNA (PMID 37586242, 38200189)
- [Vehicle Emissions results in increased abundance of the compound] which results in increased secretion of TIMP1 protein (PMID 29716632)
- [Air Pollutants results in increased abundance of the compound analog] which results in decreased expression of TIMP2 mRNA (PMID 38156290)
- [Air Pollutants results in increased abundance of the compound] which affects the expression of TIMP2 mRNA (PMID 39671242)
- [Air Pollutants results in increased abundance of the compound] which results in decreased expression of TIMP2 mRNA (PMID 38156290)
- [Air Pollutants results in increased abundance of the compound] which results in decreased expression of TIMP2 protein (PMID 39671242)
- [Glucose co-treated with the compound] results in decreased expression of TIMP2 mRNA (PMID 26179980)
- N-(N-(3,5-difluorophenacetyl)alanyl)phenylglycine tert-butyl ester inhibits the reaction [[Air Pollutants results in increased abundance of the compound] which results in decreased expression of TIMP2 protein] (PMID 39671242)
- [Vehicle Emissions results in increased abundance of the compound] which results in increased expression of TIMP2 mRNA (PMID 36877189)

Compound: Particulate Matter (MeSH D052638)
